Sco-GEM: mannitol degradation II
Organism: Streptomyces coelicolor A3(2)
1 reaction.
The model file names no subsystems; reactions are grouped by the subsystem or pathway that their identifiers have in BiGG, VMH, KEGG or MetaCyc, so a group may be only a fragment of its pathway.

reaction | equation | compartment | EC | gene rule | PMID
Mannose isomerase (spontaneous) | aldehydo-D-mannose <-> D-Mannose | cytoplasm | - | - | -